Heme a route
Mechanisms of heme transport in the mitochondria. Saieeda Fabia Ali, et al. Biochem Soc Trans. 2025 May;NA(NA). PMC12224909, F2

(A) Chemical structures of the heme species in the heme a pathway. Heme a is produced from the heme b (also known as protoheme) precursor in a two-step reaction mediated by Cox10 (heme o synthase) and Cox15 (heme a synthase) enzymes. The reaction involves the formation of a short-lived heme o intermediate. (B) Mitochondrial heme b distribution and heme a route. Ferrochelatase (FECH) metalates protoporphyrin IX (PPIX), yielding heme b, which is rapidly routed to subcellular locations via an unknown mechanism. In the heme a pathway, heme b is trafficked via Cox10 and Cox15, which modify it to heme a. Heme a is inserted into maturing CcO by assembly factors Coa2 and Shy1. The assembly factor Pet117 appears to be also involved in this process. IM, inner mitochondrial membrane; IMS, intermembrane space; OM, outer mitochondrial membrane

Automatic matches of the figure's words to Homo sapiens gene names (unchecked): COX10, COX15, FECH, PET117
